Organism: Homo sapiens
Source: UniProt tissue, tissue

Members (18):
- LCE1A, LCE1B, LCE1C, LCE1D, LCE1E, LCE1F, LCE2A, LCE2B, LCE2C, LCE2D, LCE3A, LCE3B, LCE3C, LCE3D, LCE3E, LCE4A, LCE5A, ZNF652

Category: Vulva